# dopamine
Type: small molecule
Organism: Homo sapiens
Identifier: CHEBI:18243

Curated causal relations that act on it:
- CYP2D6 (Cytochrome P450 2D6) up-regulates the quantity of dopamine (small molecule) by chemical modification.
  Evidence (NBK536726; Homo sapiens; brain): Under specific conditions, dopamine can also be synthesized by a minor pathway, in which L-tyrosine is converted into p-tyramine (mediated by AADC), with subsequent hydroxylation to dopamine by the enzyme CYP2D6 (Cytochrome P450 2D6) which is found in the substantia nigra of human brain
- DDC (Aromatic-L-amino-acid decarboxylase) up-regulates the quantity of dopamine (small molecule) by chemical modification.
  Evidence (PMID 23940784; Danio rerio; brain): AADC is responsible for the decarboxylation step in the catecholamine and dopamine biosynthesis. Dopamine and serotonin can be synthesized by AADC from L-3,4-dihydroxyphenylalanine and 5-hydroxytryptophan, respectively [7]. A deficiency in AADC will lead to reduced biogenic monoamines, including dopamine, norepinephrine, epinephrine, and serotonin
- L-dopa (small molecule) up-regulates the quantity of dopamine (small molecule) as its precursor.
  Evidence (NBK536726; Homo sapiens; brain): Subsequently, L-DOPA is converted into 3,4-dihydroxyphenethylamine (dopamine) through decarboxylation by the enzyme L-3,4-dihydroxyphenylalanine decarboxylase (DOPA decarboxylase) in the pre-synaptic terminal
- tyramine (small molecule) up-regulates the quantity of dopamine (small molecule) as its precursor.
  Evidence (NBK536726; Homo sapiens; brain): Under specific conditions, dopamine can also be synthesized by a minor pathway, in which L-tyrosine is converted into p-tyramine (mediated by AADC), with subsequent hydroxylation to dopamine by the enzyme CYP2D6 (Cytochrome P450 2D6) which is found in the substantia nigra of human brain
- SLC18A2 (Synaptic vesicular amine transporter) up-regulates the quantity of dopamine (small molecule) by relocalization.
  Evidence (PMID 30465801; Homo sapiens, neuron): Key regulators of transmitter release and the signaling dynamics of dopamine are the plasma membrane reuptake transporter (DAT) and the vesicular monoamine transporter (VMAT2). These proteins serve to remove dopamine molecules from the extracellular and cytosolic space, respectively and both determine the amount of transmitter released from synaptic vesicles.
- SLC6A3 (Sodium-dependent dopamine transporter) up-regulates the quantity of dopamine (small molecule) by relocalization.
  Evidence (PMID 30465801; Homo sapiens, neuron): Key regulators of transmitter release and the signaling dynamics of dopamine are the plasma membrane reuptake transporter (DAT) and the vesicular monoamine transporter (VMAT2). These proteins serve to remove dopamine molecules from the extracellular and cytosolic space, respectively and both determine the amount of transmitter released from synaptic vesicles.
- COMT (Catechol O-methyltransferase) down-regulates the quantity of dopamine (small molecule) by chemical modification.
  Evidence (NBK536726; Homo sapiens; brain): Dopamine is metabolized after reuptake into dopaminergic neurons or glial cells  dopamine is metabolized to 3-methoxytyramine by COMT, which is in turn converted to 3-methoxy-4-hydroxyacetaldehyde by MAO.
- DBH (Dopamine beta-hydroxylase) down-regulates the quantity of dopamine (small molecule) by chemical modification.
  Evidence (PMID 7961964; Mus musculus; brain): Dopamine beta-hydroxylase (DBH; EC 1.14.17.1) catalyzes the production of the neurotransmitter and hormone norepinephrine in the third step of the catecholamine biosynthesis pathway.
- MAOA (Amine oxidase [flavin-containing] A) down-regulates the quantity of dopamine (small molecule) by chemical modification.
  Evidence (NBK536726; Homo sapiens; brain): Dopamine is metabolized after reuptake into dopaminergic neurons or glial cells  It undergoes oxidative deamination, catalyzed by the enzyme monoamine oxidase (MAO) in the presence of flavin adenine dinucleotide (FAD), to produce reactive aldehyde 3,4-dihydroxyphenylacetaldehyde (DOPAL).
- MAOB (Amine oxidase [flavin-containing] B) down-regulates the quantity of dopamine (small molecule) by chemical modification.
  Evidence (NBK536726; Homo sapiens; brain): Dopamine is metabolized after reuptake into dopaminergic neurons or glial cells  dopamine is metabolized to 3-methoxytyramine by COMT, which is in turn converted to 3-methoxy-4-hydroxyacetaldehyde by MAO.